hypothetical protein (PA4349)

Organism: Pseudomonas aeruginosa PAO1
Location: Unknown
General function: metabolic process, oxidation-reduction process
Specific function: oxidoreductase activity, acting on the CH-CH group of donors, acyl-CoA dehydrogenase activity